# CREB3L4 (cAMP responsive element binding protein 3 like 4)

Organism: Homo sapiens
Source: OmniPath curated transcription factor targets

Targets, with the resources that list them (4):
- POU1F1 (POU class 1 homeobox 1): KEGG-MEDICUS
- EGR1 (early growth response 1): KEGG-MEDICUS
- CYP11B2 (cytochrome P450 family 11 subfamily B member 2): KEGG-MEDICUS
- DNAJC12 (DnaJ heat shock protein family (Hsp40) member C12): CollecTRI, DoRothEA, TRRUST; PMID 24122553
